Organism: Mus musculus
Source: miRTarBase
Content: experimentally tested microRNA to target interactions; genes are those of the organism named

Weak evidence from HITS-CLIP聽, PMID 24038734 (2):
- Cd59a (CD59a antigen)
- Wars1 (tryptophanyl-tRNA synthetase1)

microRNA: hsa-miR-670-5p
